# AT5G66816
Organism: Arabidopsis thaliana

Receptors in cell-cell communication lists:
1. AT1G72180: listed by PlantPhoneDB; from literature
2. XIP1: listed by PlantPhoneDB; from literature